4 TMS PF05225 (PF0225)
Organism: Homo sapiens
Source: TCDB, family

Members (2):
1. TMEM50A, TMEM50B